Pathway figure: Proposed model outlining the role of PPARD in the modulation of the radiation-induced proinflammatory response in BV-2 cells
Paper: PPARδ prevents radiation-induced proinflammatory responses in microglia via transrepression of NF-κB and inhibition of the PKCα/MEK1/2/ERK1/2/AP-1 pathway. Caroline I. Schnegg, et al. Free Radic Biol Med. ;52(9):1734-1743. PMC3341532, F8
Candidate Homo sapiens genes, from OCR of the figure and alias matching: JUN, IL1B, TNF

Caption: Proposed model outlining the role of PPARδ in the modulation of the radiation-induced proinflammatory response in BV-2 cells. Irradiation of BV-2 cells leads to an increase in intracellular ROS generation. This increases activation of the stress-activated kinases, PKCα, MEK1/2, and ERK1/2, and the proinflammatory transcription factors, NF-κB and AP-1. Activation of NF-κB and AP-1 enhance the expression of Cox-2, MCP-1, IL-1β, and TNF-α. PPARδ activation prevents radiation-induced neuroinflammation, in part, by transrepression of NF-κB by physical interaction with the p65 subunit. Additionally, PPARδ inhibits intracellular ROS generation, which prevents PKCα, MEK, and ERK1/2 phosphorylation and downstream activation of AP-1.
